Organism: Homo sapiens
EC: 2.7.11.1
General function: Involved in small GTPase regulator activity
Specific function: Serine/threonine kinase that may play a role in the response to environmental stress. Appears to act upstream of the JUN N-terminal pathway. May play a role in the development of the brain
Domains: Pkinase (PF00069), CNH (PF00780)

## Associated metabolites
Magnesium; Adenosine triphosphate; ADP

## Gene Ontology
Function: atp binding; small gtpase regulator activity; gtpase regulator activity; nucleoside-triphosphatase regulator activity; protein serine/threonine kinase activity; protein kinase activity; enzyme regulator activity; adenyl ribonucleotide binding; adenyl nucleotide binding; purine nucleoside binding; nucleoside binding; kinase activity; transferase activity, transferring phosphorus-containing groups; transferase activity; catalytic activity; binding
Process: cellular metabolic process; phosphorus metabolic process; phosphate metabolic process; phosphorylation; metabolic process; protein amino acid phosphorylation

## References
PMID 15489334, PMID 18669648, PMID 19690332, PMID 18691976, PMID 19369195, PMID 15302935, PMID 17081983, PMID 18088087, PMID 19413330, PMID 16625196, PMID 18220336, PMID 19534553, PMID 17389395, PMID 17344846, PMID 10708748, PMID 15469942

Protein: Misshapen-like kinase 1 (gene MINK1, UniProt Q8N4C8, HMDBP08758, locus 17p13.2); also called GCK family kinase MiNK, MAPK/ERK kinase kinase kinase 6, MEK kinase kinase 6, MEKKK 6, Misshapen/NIK-related kinase, Mitogen-activated protein kinase kinase kinase kinase 6